MNXR123892: fumarate reductase complex (i.e. FRD, involved in anaerobic respiration, repressed in aerobic respiration)

Reaction: succinate (MNXM25) + a ubiquinone (MNXM731778) = a ubiquinol (MNXM732273) + fumarate (MNXM737340)
Not balanced or not checked.
EC numbers: 1.3.5.1 (succinate dehydrogenase)

The same reaction in each source database:
- MetaCyc SUCCINATE-DEHYDROGENASE-UBIQUINONE-RXN: a ubiquinone + succinate => a ubiquinol + fumarate
- ModelSEED rxn27229 (fumarate reductase complex (i.e. FRD, involved in anaerobic respiration, repressed in aerobic respiration); SUCCINATE-DEHYDROGENASE-UBIQUINONE-RXN.c; Succinic dehydrogenase; complex II; menaquinol: fumarate oxidoreductase; succinate dehydrogenase (ubiquinone); succinate dehydrogenase complex (i. e. SDH, involved in aerobic respiration, repressed in anaerobic respiration); succinate:ubiquinone oxidoreductase; succinic dehydrogenase): Succinate + Ubiquinones = Fumarate + Ubiquinols
- ModelSEED rxn27236 (fumarate reductase complex (i.e. FRD, involved in anaerobic respiration, repressed in aerobic respiration); SUCCINATE-DEHYDROGENASE-UBIQUINONE-RXN.m; Succinic dehydrogenase; complex II; menaquinol: fumarate oxidoreductase; succinate dehydrogenase (ubiquinone); succinate dehydrogenase complex (i. e. SDH, involved in aerobic respiration, repressed in anaerobic respiration); succinate:ubiquinone oxidoreductase; succinic dehydrogenase): Succinate + Ubiquinones = Fumarate + Ubiquinols
- ModelSEED rxn27243 (fumarate reductase complex (i.e. FRD, involved in anaerobic respiration, repressed in aerobic respiration); SUCCINATE-DEHYDROGENASE-UBIQUINONE-RXN.p; Succinic dehydrogenase; complex II; menaquinol: fumarate oxidoreductase; succinate dehydrogenase (ubiquinone); succinate dehydrogenase complex (i. e. SDH, involved in aerobic respiration, repressed in anaerobic respiration); succinate:ubiquinone oxidoreductase; succinic dehydrogenase): Succinate + Ubiquinones = Fumarate + Ubiquinols
- ModelSEED rxn28994 (fumarate reductase complex (i.e. FRD, involved in anaerobic respiration, repressed in aerobic respiration); SUCCINATE-DEHYDROGENASE-UBIQUINONE-RXN.w; Succinic dehydrogenase; complex II; menaquinol: fumarate oxidoreductase; succinate dehydrogenase (ubiquinone); succinate dehydrogenase complex (i. e. SDH, involved in aerobic respiration, repressed in anaerobic respiration); succinate:ubiquinone oxidoreductase; succinic dehydrogenase): Succinate + Ubiquinones = Fumarate + Ubiquinols
- ModelSEED rxn38713 (SUCCINATE-DEHYDROGENASE-UBIQUINONE-RXN.e; Succinic dehydrogenase; complex II; fumarate reductase complex (i.e. FRD, involved in anaerobic respiration, repressed in aerobic respiration); menaquinol: fumarate oxidoreductase; succinate dehydrogenase (ubiquinone); succinate dehydrogenase complex (i. e. SDH, involved in aerobic respiration, repressed in anaerobic respiration); succinate:ubiquinone oxidoreductase; succinic dehydrogenase): Succinate + Ubiquinones = Fumarate + Ubiquinols
- ModelSEED rxn38715 (SUCCINATE-DEHYDROGENASE-UBIQUINONE-RXN.n; Succinic dehydrogenase; complex II; fumarate reductase complex (i.e. FRD, involved in anaerobic respiration, repressed in aerobic respiration); menaquinol: fumarate oxidoreductase; succinate dehydrogenase (ubiquinone); succinate dehydrogenase complex (i. e. SDH, involved in aerobic respiration, repressed in anaerobic respiration); succinate:ubiquinone oxidoreductase; succinic dehydrogenase): Succinate + Ubiquinones = Fumarate + Ubiquinols
